MNXR181213: alcohol dehydrogenase [NAD(P)+]

Reaction: NADH + Phellandral = (+)-neomenthol + NAD(+)
Not balanced or not checked.
Compounds:
- NADH (MNXM10; chebi:57945), C21H27N7O14P2, charge -2, SMILES NC(=O)C1=CN([C@@H]2O[C@H](COP(=O)([O-])OP(=O)([O-])OC[C@H]3O[C@@H](N4C=NC5=C4N=CN=C5N)[C@H](O)[C@@H]3O)[C@@H](O)[C@H]2O)C=CC1
- Phellandral (MNXM74856; chebi:167401), C10H16O, charge 0, SMILES CC(C)C1CC=C(C=O)CC1
- (+)-neomenthol (MNXM3117; chebi:15402), C10H20O, charge 0, SMILES CC(C)[C@@H]1CC[C@@H](C)C[C@@H]1O
- NAD(+) (MNXM8; chebi:57540), C21H26N7O14P2, charge -1, SMILES NC(=O)C1=CC=C[N+]([C@@H]2O[C@H](COP(=O)([O-])OP(=O)([O-])OC[C@H]3O[C@@H](N4C=NC5=C4N=CN=C5N)[C@H](O)[C@@H]3O)[C@@H](O)[C@H]2O)=C1
EC numbers: 1.1.1.71 (alcohol dehydrogenase [NAD(P)(+)])

The same reaction in each source database:
- ModelSEED rxn35877 (alcohol dehydrogenase [NAD(P)+]; ALCOHOL-DEHYDROGENASE-NADP+-RXN.c.metaexp.CPD-12467_CPD-1905_NAD_NADH; alcohol dehydrogenase [NAD(P)]; alcohol:NAD(P)+ oxidoreductase; aldehyde reductase (NADPH/NADH); retinal reductase): NAD + (+)-Neomenthol = NADH + 3 H+ + 4-isopropylcyclohexenecarbaldehyde
